RHEA:58836: 24-methylenecycloartanol + 2 Fe(II)-[cytochrome b5] + O2 + 2 H(+) = 4alpha-hydroxymethyl,4beta,14alpha-dimethyl-9beta,19-cyclo-5alpha-ergost-24(24(1))-en-3beta-ol + 2 Fe(III)-[cytochrome b5] + H2O

Left side:
- 24-methylenecycloartanol: CHEBI:1307; formula C31H52O, charge 0; SMILES C=C(CC[C@@H](C)[C@H]1CC[C@@]2(C)[C@@H]3CC[C@H]4C(C)(C)[C@@H](O)CC[C@@]45C[C@@]35CC[C@]12C)C(C)C
- O2 [dioxygen]: CHEBI:15379; formula O2, charge 0; SMILES O=O
- 2 x Fe(II)-[cytochrome b5]: GENERIC:10438; reactive part Fe(2+) (CHEBI:29033)
- 2 x H(+) [hydron]: CHEBI:15378; formula H, charge 1; SMILES [H+]
Right side:
- 4alpha-hydroxymethyl,4beta,14alpha-dimethyl-9beta,19-cyclo-5alpha-ergost-24(24(1))-en-3beta-ol [24-methylene-9β-9,19-cyclolanostane-3β,28-diol]: CHEBI:142917; formula C31H52O2, charge 0; SMILES C=C(CC[C@@H](C)[C@H]1CC[C@@]2(C)[C@@H]3CC[C@H]4[C@](C)(CO)[C@@H](O)CC[C@@]45C[C@@]35CC[C@]12C)C(C)C
- H2O [water]: CHEBI:15377; formula H2O, charge 0; SMILES O
- 2 x Fe(III)-[cytochrome b5]: GENERIC:10439; reactive part Fe(3+) (CHEBI:29034)
Reaction SMILES (left to right): [H][C@@]12CC[C@@]3([H])C(C)(C)[C@@H](O)CC[C@@]34C[C@@]14CC[C@@]1(C)[C@@]2(C)CC[C@]1([H])[C@H](C)CCC(=C)C(C)C.[Fe+2].[Fe+2].O=O.[H+].[H+]>>[H][C@@]12CC[C@]3([H])[C@@]4(CC[C@H](O)[C@@]3(C)CO)C[C@@]14CC[C@@]1(C)[C@@]2(C)CC[C@]1([H])[C@H](C)CCC(=C)C(C)C.[Fe+3].[Fe+3].[H]O[H]
Status: approved, chemically balanced.
Cross-references: MetaCyc RXN-11926
Comment: RHEA:58836 part of RHEA:58832

Literature: PMID:11707264, PMID:8505296, PMID:14653780, PMID:9240456, PMID:21147141
